Pdcd2
Organism: Mus musculus
Protein name: uS5 assembly chaperone PDCD2

Ligands in cell-cell communication lists:
Pdcd1lg2 (Programmed cell death 1 ligand 2): listed by CellTalkDB, LIANA mouse consensus; PMID 15207811